MNXR115956: hamamelosekinase (ATP: hamamelose 2'-phosphotransferase)

Reaction: H(+) (MNXM1) + ADP (MNXM40333) + D-hamamelose 2'-phosphate (MNXM736405) = ATP (MNXM3) + D-Hamamelose (MNXM736146)
Mass and charge balanced.
EC numbers: 2.7.1.102 (hamamelose kinase)

The same reaction in each source database:
- MetaCyc HAMAMELOSE-KINASE-RXN: D-hamamelose + ATP = H+ + D-hamamelose 2'-phosphate + ADP
- ModelSEED rxn19883 (hamamelosekinase (ATP: hamamelose 2'-phosphotransferase); ATP/hamamelose 2'-phosphotransferase; ATP:D-hamamelose 2'-phosphotransferase; HAMAMELOSE-KINASE-RXN.c; hamamelose kinase; hamamelose kinase (phosphorylating)): ATP + D-Hamamelose = ADP + H+ + D-hamamelose 2'-phosphate
